Reaction: Arachidonyl-CoA + H2O <=> CoA + Arachidonate
KEGG reaction R08183

Equation
Arachidonyl-CoA + H2O <=> CoA + Arachidonate

Compounds
- H2O (C00001, H2O)
- CoA (C00010, C21H36N7O16P3S)
- Arachidonate (C00219, C20H32O2)
- Arachidonyl-CoA (C02249, C41H66N7O17P3S)

Substrate-product pairs
- CoA / Arachidonyl-CoA (RC00004)
- Arachidonate / Arachidonyl-CoA (RC00014)

Pathways
- Biosynthesis of unsaturated fatty acids (map01040)

Enzymes
- palmitoyl-CoA hydrolase (EC 3.1.2.2)

Orthologs
- acyl-coenzyme A thioesterase 1/2/4 (ACOT1_2_4, K01068): human ACOT2, ACOT7, ACOT4, ACOT1; budding yeast TES1; Arabidopsis AT1G01710, AT4G00520
